Pathway: L-valine biosynthesis
Organism: Halothermothrix orenii (strain H 168 / OCM 544 / DSM 9562)

Class: Amino-acid biosynthesis

Sub-pathway: L-valine from pyruvate
Step 2 of 4: Ketol-acid reductoisomerase (NADP(+)), gene ilvC (Hore_10850), UniProt B8CX20, EC 1.1.1.86
  (2R)-2,3-dihydroxy-3-methylbutanoate + NADP(+) = (2S)-2-acetolactate + NADPH + H(+) [RHEA:22068]
  (2R,3R)-2,3-dihydroxy-3-methylpentanoate + NADP(+) = (S)-2-ethyl-2-hydroxy-3-oxobutanoate + NADPH + H(+) [RHEA:13493]
  Cofactors: Mg(2+)
  Function: Involved in the biosynthesis of branched-chain amino acids (BCAA). Catalyzes an alkyl-migration followed by a ketol-acid reduction of (S)-2-acetolactate (S2AL) to yield (R)-2,3-dihydroxy-isovalerate. In the isomerase reaction, S2AL is rearranged via a Mg-dependent methyl migration to produce 3-hydroxy-3-methyl-2-ketobutyrate (HMKB). In the reductase reaction, this 2-ketoacid undergoes a metal-dependent reduction by NADPH to yield (R)-2,3-dihydroxy-isovalerate.
  Evidence for the pathway: by sequence model
Step 3 of 4: Dihydroxy-acid dehydratase, gene ilvD (Hore_10820), UniProt B8CX17, EC 4.2.1.9
  (2R)-2,3-dihydroxy-3-methylbutanoate => 3-methyl-2-oxobutanoate + H2O [RHEA:24809]
  (2R,3R)-2,3-dihydroxy-3-methylpentanoate => (S)-3-methyl-2-oxopentanoate + H2O [RHEA:27694]
  Cofactors: [2Fe-2S] cluster, Mg(2+)
  Function: Functions in the biosynthesis of branched-chain amino acids. Catalyzes the dehydration of (2R,3R)-2,3-dihydroxy-3-methylpentanoate (2,3-dihydroxy-3-methylvalerate) into 2-oxo-3-methylpentanoate (2-oxo-3-methylvalerate) and of (2R)-2,3-dihydroxy-3-methylbutanoate (2,3-dihydroxyisovalerate) into 2-oxo-3-methylbutanoate (2-oxoisovalerate), the penultimate precursor to L-isoleucine and L-valine, respectively.
  Evidence for the pathway: by sequence model
